EC 1.1.1.100: 3-oxoacyl-[acyl-carrier-protein] reductase (BRENDA) (part 3 of 4)

Gurvitz, A. The essential mycobacterial genes, fabG1 and fabG4, encode 3-oxoacyl-thioester reductases that are functional in yeast mitochondrial fatty acid synthase type 2 (2009), Mol. Genet. Genomics, 282, 407-416.
Organisms: Mycobacterium tuberculosis, Mycobacterium tuberculosis H37Rv, Saccharomyces cerevisiae
Protein: fabG-1 (O53665), mabA (P9WGT3) [Mycobacterium tuberculosis]; mabA (P9WGT3) [Mycobacterium tuberculosis H37Rv]
Substrates and products: FabG1 is able to act on shorter (C4) acyl substrates [Mycobacterium tuberculosis, Mycobacterium tuberculosis H37Rv]
Localisation: soluble [Saccharomyces cerevisiae, Mycobacterium tuberculosis]
Variants: oar1-DELTA mutants, lack 3-oxoacyl-ACP reductase acitivity, expression of FabG4 gene of Mycobacterium tuberculosis [Saccharomyces cerevisiae]
Cloning: expression in Streptomyces cerevisiae cells lacking 3-oxoacyl-ACP reductase [Mycobacterium tuberculosis]; FabG1 expressed from vector pPLM189 as mitochondrial protein in the Saccharomyces cerevisiae oar1DELTA mutant strain. FabG1 can restore respiratory growth of Saccharomyces cerevisiae oar1DELTA cells and renews lipoic acid production [Mycobacterium tuberculosis]; FabG4 expressed from vector pPLM192 as mitochondrial protein in the Saccharomyces cerevisiae oar1DELTA mutant strain. FabG4 can restore respiratory growth of Saccharomyces cerevisiae oar1DELTA cells and renews lipoic acid production [Mycobacterium tuberculosis]
Names used: 3-oxoacyl-AcpM reductase [Mycobacterium tuberculosis]; 3-oxoacyl-thioester reductase [Saccharomyces cerevisiae, Mycobacterium tuberculosis]; FabG1 [Mycobacterium tuberculosis]; fabG4 [Saccharomyces cerevisiae, Mycobacterium tuberculosis]

Wu, D.; Wu, X.D.; You, X.F.; Ma, X.F.; Tian, W.X. Inhibitory effects on bacterial growth and b-ketoacyl-ACP reductase by different species of maple leaf extracts and tannic acid (2009), Phytother. Res., 24, 535-541.
Organisms: Acinetobacter calcoaceticus, Acinetobacter calcoaceticus 25001, Enterobacter cloacae, Enterobacter cloacae 45301, Klebsiella aerogenes, Klebsiella aerogenes 45102, Proteus vulgaris, Salmonella enterica subsp. enterica serovar Typhi, Salmonella enterica subsp. enterica serovar Typhi H901, Salmonella enterica subsp. enterica serovar Typhimurium, Serratia marcescens, Serratia marcescens 41002, Shigella dysenteriae, Shigella flexneri, Shigella sonnei, Shigella sonnei 51592, Enterococcus sp., Escherichia coli, Klebsiella pneumoniae, Pseudomonas aeruginosa, Staphylococcus aureus, Staphylococcus epidermidis
Protein: strains ATCC29212 and 775 [Enterococcus sp.]; strains ATCC 25922 and 26 [Escherichia coli]; strains ATCC700603 and 14 [Klebsiella pneumoniae]; strains ATCC27853 and 17 [Pseudomonas aeruginosa]; strains ATCC29213, 15 and 05-3 [Staphylococcus aureus]; strains ATCC12228, 04-5 and 05-1 [Staphylococcus epidermidis]
Substrates and products: ethyl acetoacetate + NADPH -> ? + NADP+ [Escherichia coli]
Cofactors: NADPH [Escherichia coli]
Inhibitors (-): inhibition by leaf extracts from Acer platanoides, Acer campestre, Acer rubrum, Acer saccharum and Acer truncatum Bunge [Acinetobacter calcoaceticus, Enterobacter cloacae, Enterococcus sp., Klebsiella aerogenes, Klebsiella pneumoniae, Pseudomonas aeruginosa, Salmonella enterica subsp. enterica serovar Typhimurium, Serratia marcescens, Shigella flexneri, Shigella sonnei, Staphylococcus aureus]; inhibition by leaf extracts from Acer platanoides, Acer campestre, Acer rubrum, Acer saccharum and Acer truncatum Bunge; inhibition by leaf extracts from Acer platanoides, Acer campestre, Acer rubrum, Acer saccharum and Acer truncatum Bunge. Leaf extracts of Acer saccharum and Acer truncatum Bunge display time-dependent irreversible inhibition of FabG, whereas leaf extracts of Acer platanoides, Acer campestre and Acer rubrum show reversible inhibition [Escherichia coli]; inhibition by leaf extracts from Acer platanoides, Acer campestre, Acer rubrum, Acer saccharum and Acer truncatum Bunge. Is inhibited by the leaf extracts from all five kinds of maples more effectively than are other Gram-negative bacteria strains [Proteus vulgaris, Salmonella enterica subsp. enterica serovar Typhi, Shigella dysenteriae]; inhibition by leaf extracts from Acer platanoides, Acer campestre, Acer rubrum, Acer saccharum and Acer truncatum Bunge, except strain 04-5 [Staphylococcus epidermidis]; quercetin [Escherichia coli]; Tannic acid [Acinetobacter calcoaceticus, Enterobacter cloacae, Enterococcus sp., Klebsiella aerogenes, Klebsiella pneumoniae, Proteus vulgaris, Pseudomonas aeruginosa, Salmonella enterica subsp. enterica serovar Typhi, Salmonella enterica subsp. enterica serovar Typhimurium, Serratia marcescens, Shigella dysenteriae, Shigella flexneri, Shigella sonnei]; Tannic acid (strongest inhibition on FabG, shows time-dependent irreversible inhibition) [Escherichia coli]; Tannic acid (displays very strong inhibition) [Staphylococcus aureus, Staphylococcus epidermidis]
IC50: 0.00078 mM for Tannic acid [Escherichia coli]
Storage: -80°C, 50% glycerol [Escherichia coli]
Cloning: His-tagged FabG expressed in Escherichia coli strain BL21 (DE3) [Escherichia coli]
Purification: by nickel chelation affinity chromatography [Escherichia coli]
Application: drug development (FabG is the antibacteria target of maple leaf extracts and tannic acid, and both reversible and irreversible inhibitions of FabG are important for the antibacterial effect) [Salmonella enterica subsp. enterica serovar Typhimurium, Staphylococcus aureus, Escherichia coli, Enterobacter cloacae, Klebsiella aerogenes, Pseudomonas aeruginosa, Acinetobacter calcoaceticus, Serratia marcescens, Proteus vulgaris, Klebsiella pneumoniae, Staphylococcus epidermidis, Salmonella enterica subsp. enterica serovar Typhi, Shigella sonnei, Shigella dysenteriae, Shigella flexneri, Enterococcus sp.]
Names used: beta-ketoacyl-ACP reductase [Salmonella enterica subsp. enterica serovar Typhimurium, Staphylococcus aureus, Escherichia coli, Enterobacter cloacae, Klebsiella aerogenes, Pseudomonas aeruginosa, Acinetobacter calcoaceticus, Serratia marcescens, Proteus vulgaris, Klebsiella pneumoniae, Staphylococcus epidermidis, Salmonella enterica subsp. enterica serovar Typhi, Shigella sonnei, Shigella dysenteriae, Shigella flexneri, Enterococcus sp.]; FabG [Salmonella enterica subsp. enterica serovar Typhimurium, Staphylococcus aureus, Escherichia coli, Enterobacter cloacae, Klebsiella aerogenes, Pseudomonas aeruginosa, Acinetobacter calcoaceticus, Serratia marcescens, Proteus vulgaris, Klebsiella pneumoniae, Staphylococcus epidermidis, Salmonella enterica subsp. enterica serovar Typhi, Shigella sonnei, Shigella dysenteriae, Shigella flexneri, Enterococcus sp.]

Karmodiya, K.; Surolia, N. A unique and differential effect of denaturants on cofactor mediated activation of Plasmodium falciparum beta-ketoacyl-ACP reductase (2008), Proteins Struct. Funct. Genet., 70, 528-538.
Organisms: Plasmodium falciparum
Substrates and products: 3-oxoacyl-[acyl-carrier protein] + NADPH -> (3R)-3-hydroxyacyl-[acyl-carrier protein] + NADP+; acetoacetyl-CoA + NADPH -> 3-hydroxybutyryl-CoA + NADP+
Cofactors: NADPH
Activators (+): affinity of acyl-carrier protein for FabG is increased by 3fold in the presence of 1 M urea
Inhibitors (-): Guanidinium chloride (FabG is fully unfolded at 4 M, approximately 90% of the enzyme activity can be recovered on dialyzing the denaturant. In presence of NADPH, there is no stabilization of FabG in case of equilibrium unfolding with guanidinium chloride); Urea (FabG is fully unfolded at 6 M, approximately 90% of the enzyme activity can be recovered on dialyzing the denaturant. Two states in the reversible unfolding process of FabG in presence of NADPH, one is an activity-enhanced state and the other, an inactive state in case of equilibrium unfolding with urea)
KM: 0.0412 mM for NADPH (in the presence of 1.5 M urea, pH 7.0, 25°C); 0.0434 mM for NADPH (in the presence of 1 M urea, pH 7.0, 25°C); 0.0461 mM for NADPH (without urea, pH 7.0, 25°C); 0.4553 mM for NADPH (in the presence of 4 M urea, pH 7.0, 25°C)
kcat: 148.6 s-1 for NADPH (in the presence of 4 M urea, pH 7.0, 25°C); 187.3 s-1 for NADPH (in the presence of 1.5 M urea, pH 7.0, 25°C); 250 s-1 for NADPH (without urea, pH 7.0, 25°C); 344.7 s-1 for NADPH (in the presence of 1 M urea, pH 7.0, 25°C)
Subunits: tetramer (cross-linking of native and up to 1 M urea-treated FabG)
Cloning: into pET-28a vector and expressed in Escherichia coli BL21 (DE3) codon plus
Names used: beta-ketoacyl-ACP reductase; FabG

Zaccai, N.; Carter, L.; Berrow, N.; Sainsbury, S.; Nettleship, J.; Walter, T.; Harlos, K.; Owens, R.; Wilson, K.; Stuart, D.; Esnouf, R. Crystal structure of a 3-oxoacyl-(acyl carrier protein) reductase (BA3989) from Bacillus anthracis at 2.4 A resolution (2008), Proteins Struct. Funct. Genet., 70, 562-567.
Organisms: Bacillus anthracis
Protein: Q81JG6
Subunits: tetramer (crystallography)
Crystal structure: at 2.4 A resolution, space group P21 with unit-cell parameters a = 70.6, b = 120.7, c = 136.4 and beta = 104.4. The structure contains two tetramers displaying 222 symmetry (all chains are completely traced, although for some chains the electron density for residues 189-203 is poor) and 575 water molecules in the crystallographic asymmetric unit, but no bound cofactors or substrates
Cloning: PCR product recombined with pDONR221 and insert from this vector transferred in the LR reaction to the expression vector pET15g which adds a histidine tag and a 3C protease cleavage site, expressed in Escherichia coli B834(DE3) cells
Purification: by nickel-affinity chromatography
Names used: 3-oxoacyl-(acyl carrier protein) reductase

Subramanian, S.; Abendroth, J.; Phan, I.Q.; Olsen, C.; Staker, B.L.; Napuli, A.; Van Voorhis, W.C.; Stacy, R.; Myler, P.J. Structure of 3-ketoacyl-(acyl-carrier-protein) reductase from Rickettsia prowazekii at 2.25 A resolution (2011), Acta Crystallogr. Sect. F, 67, 1118-1122.
Organisms: Rickettsia prowazekii
Protein: fabG (P50941)
Crystal structure: crystalized at a resolution of 2.25 A
Cloning: expressed in Escherichia coli as a His-tagged fusion protein
Purification: using Ni-NTA chromatography
Names used: 3-ketoacyl-(acyl-carrier-protein) reductase; FabG

Rosado, L.A.; Caceres, R.A.; de Azevedo, W.F.; Basso, L.A.; Santos, D.S. Role of Serine140 in the mode of action of Mycobacterium tuberculosis beta-ketoacyl-ACP Reductase (MabA) (2012), BMC Res. Notes, 5, 526.
Organisms: Mycobacterium tuberculosis
Substrates and products: acetoacetyl-CoA + NADPH + H+ -> D-3-hydroxybutyryl-CoA + NADP+
Variants: S140A (mutant shows no enzymatic activity. S140A mutant does not bind to NADPH); S140T (mutant shows no enzymatic activity. Mutant S140T shows impaired NADPH binding)
pH optimum: 7 (assay at)
Temperature optimum: 25 °C (assay at)
Cloning: expressed in Escherichia coli
Names used: beta-ketoacyl-ACP reductase; MabA

Zhao, W.; Wang, Y.; Hao, W.; Zhao, M.; Peng, S. In vitro inhibition of fatty acid synthase by 1,2,3,4,6-penta-O-galloyl-beta-D-glucose plays a vital role in anti-tumour activity (2014), Biochem. Biophys. Res. Commun., 445, 346-351.
Organisms: Homo sapiens
Inhibitors (-): 1,2,3,4,6-penta-O-galloyl-beta-D-glucose (compound is transported across cancer cell membrane to further down-regulate FAS and activate caspase-3 in MDA-MB-231 cells. Compared with other FAS inhibitors, including catechin gallate and morin, 1,2,3,4,6-penta-O-galloyl-beta-D-glucose involves a higher reversible fast-binding inhibition with an irreversible slow-binding inhibition, i.e. saturation kinetics with a dissociation constant of 0.59 microM and a limiting rate constant of 0.16 per min. The major reacting site of PGG is on the beta-ketoacyl reduction domain of FAS. Compound exhibits different types of inhibitions against the three substrates in the FAS overall reaction)
Source tissue: MDA-MB-231 cell; U-251 cell

Liang, Y.; Tian, W.; Ma, X. Inhibitory effects of grape skin extract and resveratrol on fatty acid synthase (2013), BMC Complement. Altern. Med., 13, 361.
Organisms: Gallus gallus
Inhibitors (-): grape skin extract (inhibits the overall reaction and beta-ketoacyl reductase reaction of FAS with IC50 values of 4.61 microg/ml and 20.3 microg/ml, respectively. Inhibits the overall reaction of FAS competitively with acetyl-CoA, noncompetitively with malonyl-CoA and in a mixed manner with NADPH); resveratrol (inhibits the overall reaction and beta-ketoacyl reductase reaction of FAS with IC50 values of 11.1 microg/ml and 21.9 microg/ml, respectively. In 3 T3-L1 preadipocytes, resveratrol reduces lipid accumulation remarkably)
IC50: for grape skin extract (IC50 value is 20.3 microg/ml, pH 7.0, 37°C); for resveratrol (IC50 value is 21.9 microg/ml, pH 7.0, 37°C)
Source tissue: liver

Cukier, C.D.; Hope, A.G.; Elamin, A.A.; Moynie, L.; Schnell, R.; Schach, S.; Kneuper, H.; Singh, M.; Naismith, J.H.; Lindqvist, Y.; Gray, D.W.; Schneider, G. Discovery of an allosteric inhibitor binding site in 3-oxo-acyl-ACP reductase from Pseudomonas aeruginosa (2013), ACS Chem. Biol., 8, 2518-2527.
Organisms: Pseudomonas aeruginosa
Protein: fabG (O54438)
Substrates and products: 3-hydroxydecanoyl-N-acetylcysteamine + NADP+ -> 3-oxodecanoyl-N-acetylcysteamine + NADPH + H+; acetoacetyl-CoA + NADPH + H+ -> 3-hydroxybutyryl-CoA + NADP+
Cofactors: NADP+
KM: 0.29 mM for NADP+ (with 3-hydroxydecanoyl-N-acetylcysteamine as cosubstrate, pH and temperature not specified in the publication); 0.29 mM for NADPH (with acetoacetyl-CoA as cosubstrate, pH and temperature not specified in the publication); 1 mM for acetoacetyl-CoA (pH and temperature not specified in the publication)
Names used: 3-oxo-acyl-ACP reductase; FabG

Matsumoto, K.; Tanaka, Y.; Watanabe, T.; Motohashi, R.; Ikeda, K.; Tobitani, K.; Yao, M.; Tanaka, I.; Taguchi, S. Directed evolution and structural analysis of NADPH-dependent acetoacetyl coenzyme A (acetoacetyl-CoA) reductase from Ralstonia eutropha reveals two mutations responsible for enhanced kinetics (2013), Appl. Environ. Microbiol., 79, 6134-6139.
Organisms: Cupriavidus necator, Cupriavidus necator H16 / ATCC 23440 / NCIB 10442 / S-10-1
Protein: phaB (P14697) [Cupriavidus necator, Cupriavidus necator H16 / ATCC 23440 / NCIB 10442 / S-10-1]
Natural substrates and products: acetoacetyl-CoA + NADPH + H+ -> 3-hydroxybutyryl-CoA + NADP+ [Cupriavidus necator, Cupriavidus necator H16 / ATCC 23440 / NCIB 10442 / S-10-1]
Cofactors: NADP+ [Cupriavidus necator]
KM: 0.0057 mM for acetoacetyl-CoA (wild type enzyme, at pH 8.0 and 30°C) [Cupriavidus necator]; 0.0136 mM for acetoacetyl-CoA (mutant enzyme Q47L, at pH 8.0 and 30°C) [Cupriavidus necator]; 0.0159 mM for acetoacetyl-CoA (mutant enzyme Q47L, at pH 8.0 and 30°C) [Cupriavidus necator]; 0.149 mM for NADPH (wild type enzyme, at pH 8.0 and 30°C) [Cupriavidus necator]; 0.289 mM for NADPH (mutant enzyme Q47L, at pH 8.0 and 30°C) [Cupriavidus necator]; 0.617 mM for NADPH (mutant enzyme Q47L, at pH 8.0 and 30°C) [Cupriavidus necator]
kcat: 102 s-1 for NADPH (wild type enzyme, at pH 8.0 and 30°C) [Cupriavidus necator]; 102 s-1 for acetoacetyl-CoA (wild type enzyme, at pH 8.0 and 30°C) [Cupriavidus necator]; 249 s-1 for NADPH (mutant enzyme Q47L, at pH 8.0 and 30°C) [Cupriavidus necator]; 249 s-1 for acetoacetyl-CoA (mutant enzyme Q47L, at pH 8.0 and 30°C) [Cupriavidus necator]; 361 s-1 for NADPH (mutant enzyme Q47L, at pH 8.0 and 30°C) [Cupriavidus necator]; 361 s-1 for acetoacetyl-CoA (mutant enzyme Q47L, at pH 8.0 and 30°C) [Cupriavidus necator]
kcat/KM: 585 mM-1 s-1 for NADPH (mutant enzyme Q47L, at pH 8.0 and 30°C) [Cupriavidus necator]; 685 mM-1 s-1 for NADPH (wild type enzyme, at pH 8.0 and 30°C) [Cupriavidus necator]; 862 mM-1 s-1 for NADPH (mutant enzyme Q47L, at pH 8.0 and 30°C) [Cupriavidus necator]; 15200 mM-1 s-1 for acetoacetyl-CoA (mutant enzyme Q47L, at pH 8.0 and 30°C) [Cupriavidus necator]; 18000 mM-1 s-1 for acetoacetyl-CoA (wild type enzyme, at pH 8.0 and 30°C) [Cupriavidus necator]; 26500 mM-1 s-1 for acetoacetyl-CoA (mutant enzyme Q47L, at pH 8.0 and 30°C) [Cupriavidus necator]
Variants: Q47L (the mutant with increased specific activity exhibits a kcat value that is 2.4fold higher than that of the wild type enzyme) [Cupriavidus necator]; T173S (the mutant with increased specific activity exhibits a kcat value that is 3.5fold higher than that of the wild type enzyme) [Cupriavidus necator]
Crystal structure: vapor diffusion method, using 0.1 M MES (pH 7.1), 1.6 M ammonium sulfate, and 10% (w/v) 1,4-dioxane [Cupriavidus necator]
Cloning: expressed in Escherichia coli BL21(DE3) cells and in Corynebacterium glutamicum [Cupriavidus necator]
Purification: His-Bind resin column chromatography and Superdex 200 pg gel filtration [Cupriavidus necator]
Names used: NADPH-dependent acetoacetyl coenzyme A reductase [Cupriavidus necator]; PhaB [Cupriavidus necator]

Dutta, D.; Bhattacharyya, S.; Roychowdhury, A.; Biswas, R.; Das, A. Crystal structure of hexanoyl-CoA bound to beta-ketoacyl reductase FabG4 of Mycobacterium tuberculosis (2013), Biochem. J., 450, 127-139.
Organisms: Mycobacterium tuberculosis, Mycobacterium tuberculosis CDC 1551
Protein: fabG-1 (O53665) [Mycobacterium tuberculosis, Mycobacterium tuberculosis CDC 1551]
Substrates and products: 3-oxohexanoyl-CoA + NADH + H+ -> (3R)-3-hydroxyhexanoyl-CoA + NAD+ [Mycobacterium tuberculosis, Mycobacterium tuberculosis CDC 1551]
Cofactors: NADH [Mycobacterium tuberculosis]
Crystal structure: in complex with hexanoyl-CoA, hanging drop vapor diffusion method, using [Mycobacterium tuberculosis]
Names used: beta-ketoacyl reductase [Mycobacterium tuberculosis]; fabG4 [Mycobacterium tuberculosis]

Blaise, M.; Van Wyk, N.; Baneres-Roquet, F.; Guerardel, Y.; Kremer, L. Binding of NADP+ triggers an open-to-closed transition in a mycobacterial FabG beta-ketoacyl-ACP reductase (2017), Biochem. J., 474, 907-921.
Organisms: Mycolicibacterium smegmatis, Mycolicibacterium smegmatis mc(2)155 / ATCC 700084
Protein: MSMEG_6753 (A0R723) [Mycolicibacterium smegmatis, Mycolicibacterium smegmatis mc(2)155 / ATCC 700084]
Natural substrates and products: beta-ketoacyl-[acyl-carrier protein] + NADPH + H+ -> beta-hydroxyacyl-[acyl-carrier protein] + NADP+ [Mycolicibacterium smegmatis, Mycolicibacterium smegmatis mc(2)155 / ATCC 700084]
Substrates and products: acetoacetyl-CoA + NADPH + H+ -> ? [Mycolicibacterium smegmatis, Mycolicibacterium smegmatis mc(2)155 / ATCC 700084]; no activity with NADH [Mycolicibacterium smegmatis, Mycolicibacterium smegmatis mc(2)155 / ATCC 700084]
Cofactors: NADPH [Mycolicibacterium smegmatis]
Subunits: x * 100000, SDS-PAGE [Mycolicibacterium smegmatis]
Molecular weight: 100000 Da (x * 100000, SDS-PAGE) [Mycolicibacterium smegmatis]
Crystal structure: hanging drop vapor diffusion method, apoenzyme is crystallized by using 100 mM Na-HEPES (pH 7.5), 30% (w/v) PEG 400 and 200 mM magnesium chloride hexahydrate, while the complex with NADP+ is crystallized by using 200 mM sodium citrate tribasic dehydrate and 20% (w/v) PEG 3350 [Mycolicibacterium smegmatis]
Cloning: expressed in Escherichia coli BL21 Rosetta 2 (DE3) pLysS cells [Mycolicibacterium smegmatis]
Purification: nickel Sepharose column chromatography and ENrich SEC 650 gel filtration [Mycolicibacterium smegmatis]
Names used: beta-ketoacyl-ACP reductase [Mycolicibacterium smegmatis]; FabG [Mycolicibacterium smegmatis]; ketoacyl-acyl carrier protein reductase [Mycolicibacterium smegmatis]; MSMEG_6753 [Mycolicibacterium smegmatis]

Zhang, Y.; Ning, F.; Li, X.; Teng, M. Structural insights into cofactor recognition of yeast mitochondria 3-oxoacyl-ACP reductase OAR1 (2013), IUBMB Life, 65, 154-162.
Organisms: Saccharomyces cerevisiae
Protein: OAR1 (P35731)
Natural substrates and products: a 3-oxoacyl-[acyl-carrier protein] + NADPH + H+ -> a (3R)-3-hydroxyacyl-[acyl-carrier protein] + NADP+
Substrates and products: acetoacetyl-CoA + NADPH + H+ -> ?
Cofactors: NADPH
KM: 0.0205 mM for NADPH (wild type enzyme, at pH 8.0 and 25°C); 0.0264 mM for NADPH (mutant enzyme S36A, at pH 8.0 and 25°C); 0.0571 mM for NADPH (mutant enzyme S40A, at pH 8.0 and 25°C); 0.8158 mM for acetoacetyl-CoA (wild type enzyme, at pH 8.0 and 25°C); 0.8871 mM for acetoacetyl-CoA (mutant enzyme S36A, at pH 8.0 and 25°C); 0.9913 mM for acetoacetyl-CoA (mutant enzyme S40A, at pH 8.0 and 25°C)
kcat: 91.4 s-1 for NADPH (mutant enzyme S40A, at pH 8.0 and 25°C); 91.4 s-1 for acetoacetyl-CoA (mutant enzyme S40A, at pH 8.0 and 25°C); 108.2 s-1 for NADPH (mutant enzyme S36A, at pH 8.0 and 25°C); 108.2 s-1 for acetoacetyl-CoA (mutant enzyme S36A, at pH 8.0 and 25°C); 117.5 s-1 for NADPH (wild type enzyme, at pH 8.0 and 25°C); 117.5 s-1 for acetoacetyl-CoA (wild type enzyme, at pH 8.0 and 25°C)
Localisation: mitochondrion
Variants: R14A (inactive); S36A (the mutant shows reduced activity compared to the wild type enzyme); S40A (the mutant shows reduced activity compared to the wild type enzyme)
Subunits: homodimer (x-ray crystallography)
Crystal structure: apo-form complexed with NADPH, vapor diffusion method, using 10% (w/v) polyethylene glycol 4000, 10% (v/v) 2-propanol, 0.1 M HEPES pH 7.0 and 30% (v/v) jeffamine ED2001, 0.1 M HEPES pH 7.5
Cloning: expressed in Escherichia coli BL21(DE3) cells
Purification: Ni-NTA resin column chromatography and Superdex 200 gel filtration
Names used: 3-oxoacyl-(acyl-carrier-protein) reductase; 3-oxoacyl-ACP reductase; FabG; OAR1

Hou, J.; Zheng, H.; Chruszcz, M.; Zimmerman, M.D.; Shumilin, I.A.; Osinski, T.; Demas, M.; Grimshaw, S.; Minor, W. Dissecting the structural elements for the activation of beta-ketoacyl-(acyl carrier protein) reductase from Vibrio cholerae (2015), J. Bacteriol., 198, 463-476.
Organisms: Vibrio cholerae serotype O1
Natural substrates and products: 3-oxoacyl-[acyl-carrier protein] + NADPH + H+ -> (3R)-3-hydroxyacyl-[acyl-carrier protein] + NADP+
Substrates and products: acetoacetyl-CoA + NADPH + H+ -> ?
Cofactors: NADPH
Variants: G141A (the mutant shows less than 5% of wild type activity); G92A (the mutant shows less than 60% of wild type activity); G92D (the mutant shows less than 5% of wild type activity); Q152A (the mutant shows less than 10% of wild type activity); Y155F (the mutant shows less than 3% of wild type activity)
Subunits: homodimer or homotetramer (2 or 4 * 25000, SDS-PAGE)
Molecular weight: 25000 Da
Crystal structure: hanging drop vapor diffusion method, using 2.0-2.7 M ammonium sulfate and 0.1 M Tris (pH 9.0)
Cloning: expressed in Escherichia coli BL21-CodonPlus(DE3)-RIPL cells
Purification: Ni-NTA agarose column chromatography and Superdex 200 pg gel filtration
Names used: beta-ketoacyl-(acyl carrier protein) reductase; FabG

Venkatesan, R.; Sah-Teli, S.K.; Awoniyi, L.O.; Jiang, G.; Prus, P.; Kastaniotis, A.J.; Hiltunen, J.K.; Wierenga, R.K.; Chen, Z. Insights into mitochondrial fatty acid synthesis from the structure of heterotetrameric 3-ketoacyl-ACP reductase/3R-hydroxyacyl-CoA dehydrogenase (2014), Nat. Commun., 5, 4805.
Organisms: Homo sapiens
Protein: HSD17B8 (Q92506) (cf EC 1.1.1.62)
Substrates and products: 9,10-phenanthrene quinone + NADH + H+ -> ?; 9,10-phenanthrene quinone + NADPH + H+ -> ? (low activity with NADPH); acetoacetyl-CoA + NADH + H+ -> ?; acetoacetyl-CoA + NADPH + H+ -> ? (low activity with NADPH)
Cofactors: NADH; NADPH (low activity with NADPH)
Specific activity: 0.06 µmol/min/mg (mutant enzyme K173A, with acetoacetyl-CoA and NADH, pH 7.4 and 25°C); 0.44 µmol/min/mg (mutant enzyme R34A, with 9,10-phenanthrene quinone and NADP+, pH 7.4 and 25°C); 0.44 µmol/min/mg (mutant enzyme R34A, with acetoacetyl-CoA and NADPH, pH 7.4 and 25°C); 0.46 µmol/min/mg (mutant enzyme K152A, with 9,10-phenanthrene quinone and NADP+, pH 7.4 and 25°C); 0.5 µmol/min/mg (mutant enzyme Q126E/R168E/K169E, with acetoacetyl-CoA and NADPH, pH 7.4 and 25°C); 0.65 µmol/min/mg (mutant enzyme Y169A, with acetoacetyl-CoA and NADH, pH 7.4 and 25°C); 0.85 µmol/min/mg (mutant enzyme Y169A, with 9,10-phenanthrene quinone and NAD+, pH 7.4 and 25°C); 1.2 µmol/min/mg (mutant enzyme K173A, with 9,10-phenanthrene quinone and NAD+, pH 7.4 and 25°C); 1.3 µmol/min/mg (mutant enzyme K169E, with 9,10-phenanthrene quinone and NADP+, pH 7.4 and 25°C); 1.6 µmol/min/mg (mutant enzyme R168E, with 9,10-phenanthrene quinone and NADP+, pH 7.4 and 25°C); 1.7 µmol/min/mg (mutant enzyme Q126E/K169E, with 9,10-phenanthrene quinone and NADP+, pH 7.4 and 25°C); 2 µmol/min/mg (mutant enzyme Y169A, with acetoacetyl-CoA and NADPH, pH 7.4 and 25°C); 2.4 µmol/min/mg (mutant enzyme K173A, with acetoacetyl-CoA and NADPH, pH 7.4 and 25°C); 2.6 µmol/min/mg (wild type enzyme, with 9,10-phenanthrene quinone and NADP+, pH 7.4 and 25°C); 3.1 µmol/min/mg (mutant enzyme Y169A, with 9,10-phenanthrene quinone and NADP+, pH 7.4 and 25°C); 3.5 µmol/min/mg (wild type enzyme, with acetoacetyl-CoA and NADPH, pH 7.4 and 25°C); 4.3 µmol/min/mg (mutant enzyme Q126E/K169E, with acetoacetyl-CoA and NADPH, pH 7.4 and 25°C); 4.5 µmol/min/mg (mutant enzyme K173A, with 9,10-phenanthrene quinone and NADP+, pH 7.4 and 25°C); 5.4 µmol/min/mg (mutant enzyme D42A, with 9,10-phenanthrene quinone and NADP+, pH 7.4 and 25°C); 5.5 µmol/min/mg (mutant enzyme K169E, with acetoacetyl-CoA and NADPH, pH 7.4 and 25°C); 6.3 µmol/min/mg (mutant enzyme R168E, with acetoacetyl-CoA and NADPH, pH 7.4 and 25°C); 7.3 µmol/min/mg (mutant enzyme D42A, with acetoacetyl-CoA and NADH, pH 7.4 and 25°C); 7.9 µmol/min/mg (mutant enzyme R168E, with 9,10-phenanthrene quinone and NAD+, pH 7.4 and 25°C); 8.4 µmol/min/mg (mutant enzyme Q126E/R168E/K169E, with 9,10-phenanthrene quinone and NAD+, pH 7.4 and 25°C); 14.8 µmol/min/mg (mutant enzyme Q126E/R168E/K169E, with acetoacetyl-CoA and NADH, pH 7.4 and 25°C); 15.7 µmol/min/mg (mutant enzyme K169E, with 9,10-phenanthrene quinone and NAD+, pH 7.4 and 25°C); 17.4 µmol/min/mg (mutant enzyme Q126E/K169E, with 9,10-phenanthrene quinone and NAD+, pH 7.4 and 25°C); 19.3 µmol/min/mg (mutant enzyme K169E, with acetoacetyl-CoA and NADH, pH 7.4 and 25°C); 20 µmol/min/mg (mutant enzyme D42A, with acetoacetyl-CoA and NADPH, pH 7.4 and 25°C); 20.5 µmol/min/mg (wild type enzyme, with acetoacetyl-CoA and NADH, pH 7.4 and 25°C); 20.7 µmol/min/mg (mutant enzyme R34A, with 9,10-phenanthrene quinone and NAD+, pH 7.4 and 25°C); 20.8 µmol/min/mg (wild type enzyme, with 9,10-phenanthrene quinone and NAD+, pH 7.4 and 25°C); 21 µmol/min/mg (mutant enzyme R34A, with acetoacetyl-CoA and NADH, pH 7.4 and 25°C); 21.7 µmol/min/mg (mutant enzyme R168E, with acetoacetyl-CoA and NADH, pH 7.4 and 25°C); 22 µmol/min/mg (mutant enzyme K152A, with acetoacetyl-CoA and NADH, pH 7.4 and 25°C); 25.5 µmol/min/mg (mutant enzyme K152A, with 9,10-phenanthrene quinone and NAD+, pH 7.4 and 25°C); 31.8 µmol/min/mg (mutant enzyme Q126E/K169E, with acetoacetyl-CoA and NADH, pH 7.4 and 25°C); 74.6 µmol/min/mg (mutant enzyme D42A, with 9,10-phenanthrene quinone and NAD+, pH 7.4 and 25°C)
Variants: D42A (the mutant shows 36% activity with acetoacetyl-CoA and NADH, 20% activity with acetoacetyl-CoA and NADPH, 4% activity with 9,10-phenanthrene and NAD+, and 26% activity with 9,10-phenanthrene and NADP+, compared to the wild type enzyme, respectively); K152A (the mutant shows 109% activity with acetoacetyl-CoA and NADH, no activity with acetoacetyl-CoA and NADPH, 123% activity with 9,10-phenanthrene and NAD+, and 2.2% activity with 9,10-phenanthrene and NADP+, compared to the wild type enzyme, respectively); K169E (the mutant shows 95% activity with acetoacetyl-CoA and NADH, 5.5% activity with acetoacetyl-CoA and NADPH, 76% activity with 9,10-phenanthrene and NAD+, and 6% activity with 9,10-phenanthrene and NADP+, compared to the wild type enzyme, respectively); K173A (the mutant shows 0.3% activity with acetoacetyl-CoA and NADH, 2.4% activity with acetoacetyl-CoA and NADPH, 6% activity with 9,10-phenanthrene and NAD+, and 22% activity with 9,10-phenanthrene and NADP+, compared to the wild type enzyme, respectively); Q126E/K169E (the mutant shows 156% activity with acetoacetyl-CoA and NADH, 4.3% activity with acetoacetyl-CoA and NADPH, 84% activity with 9,10-phenanthrene and NAD+, and 8% activity with 9,10-phenanthrene and NADP+, compared to the wild type enzyme, respectively); Q126E/R168E/K169E (the mutant shows 72% activity with acetoacetyl-CoA and NADH, 0.5% activity with acetoacetyl-CoA and NADPH, 40% activity with 9,10-phenanthrene and NAD+, and no activity with 9,10-phenanthrene and NADP+, compared to the wild type enzyme, respectively); R168E (the mutant shows 106% activity with acetoacetyl-CoA and NADH, 6.3% activity with acetoacetyl-CoA and NADPH, 38% activity with 9,10-phenanthrene and NAD+, and 8% activity with 9,10-phenanthrene and NADP+, compared to the wild type enzyme, respectively); R34A (the mutant shows 102% activity with acetoacetyl-CoA and NADH, 100% activity with acetoacetyl-CoA and NADPH, 40.44% activity with 9,10-phenanthrene and NAD+, and 2.1% activity with 9,10-phenanthrene and NADP+, compared to the wild type enzyme, respectively); Y169A (the mutant shows 3% activity with acetoacetyl-CoA and NADH, 2% activity with acetoacetyl-CoA and NADPH, 4% activity with 9,10-phenanthrene and NAD+, and 15% activity with 9,10-phenanthrene and NADP+, compared to the wild type enzyme, respectively)
Subunits: heterotetramer
Crystal structure: sitting drop vapor diffusion method, using 15-18% (w/v) PEG3350 and 0.4 M ammonium acetate in sodium acetate buffer at pH 5.0
Cloning: expressed in Escherichia coli BL21 (RARE) cells
Purification: Ni-NTA column chromatography and Superdex 200 gel filtration
Names used: 3-ketoacyl-ACP reductase/3R-hydroxyacyl-CoA dehydrogenase; 3-ketoacyl-thioester reductase; KAR

Medina, F.E.; Neves, R.P.; Ramos, M.J.; Fernandes, P.A. A QM/MM study of the reaction mechanism of human beta-ketoacyl reductase (2016), Phys. Chem. Chem. Phys., 19, 347-355.
Organisms: Homo sapiens
Natural substrates and products: a 3-oxoacyl-[acyl-carrier protein] + NADPH + H+ -> a (3R)-3-hydroxyacyl-[acyl-carrier protein] + NADP+
Cofactors: NADPH
Names used: beta-ketoacyl reductase

Kuessau, T.; Flipo, M.; Van Wyk, N.; Viljoen, A.; Olieric, V.; Kremer, L.; Blaise, M. Structural rearrangements occurring upon cofactor binding in the Mycobacterium smegmatis ?-ketoacyl-acyl carrier protein reductase MabA (2018), Acta Crystallogr. Sect. D, 74, 383-393 .
Organisms: Mycolicibacterium smegmatis, Mycolicibacterium smegmatis ATCC 700084
Protein: mabA (P71534) [Mycolicibacterium smegmatis, Mycolicibacterium smegmatis ATCC 700084]
Substrates and products: 3-oxooctanoyl-CoA + NADPH -> (R)-3-hydroxyoctanoyl-CoA + NADP+ (numerous residues trigger steric hindrance to the binding of NADPH and substrate. Upon NADPH binding, these residues are pushed away from the active site, allowing the enzyme to adopt an open conformation. The transition from an NADPH-bound to an NADP+-bound form is likely to facilitate release of the product) [Mycolicibacterium smegmatis, Mycolicibacterium smegmatis ATCC 700084]; acetoacetyl-CoA + NADPH + H+ -> 3-hydroxybutyryl-CoA + NADP+ (numerous residues trigger steric hindrance to the binding of NADPH and substrate. Upon NADPH binding, these residues are pushed away from the active site, allowing the enzyme to adopt an open conformation. The transition from an NADPH-bound to an NADP+-bound form is likely to facilitate release of the product) [Mycolicibacterium smegmatis, Mycolicibacterium smegmatis ATCC 700084]
Cofactors: NADPH (numerous residues trigger steric hindrance to the binding of NADPH and substrate. Upon NADPH binding, these residues are pushed away from the active site, allowing the enzyme to adopt an open conformation. The transition from an NADPH-bound to an NADP+-bound form is likely to facilitate release of the product) [Mycolicibacterium smegmatis]
KM: 0.6 mM for 3-oxooctanoyl-CoA (pH 7.0, 25°C) [Mycolicibacterium smegmatis]; 3.5 mM for acetoacetyl-CoA (pH 7.0, 25°C) [Mycolicibacterium smegmatis]
kcat: 0.019 s-1 for acetoacetyl-CoA (pH 7.0, 25°C) [Mycolicibacterium smegmatis]; 0.095 s-1 for 3-oxooctanoyl-CoA (pH 7.0, 25°C) [Mycolicibacterium smegmatis]
Subunits: homotetramer [Mycolicibacterium smegmatis]
Molecular weight: 133000 Da (tagged enzyme form, gel filtration) [Mycolicibacterium smegmatis]
Crystal structure: high-resolution crystal structures of the enzyme (MabA) in its apo, NADP+-bound and NADPH-bound forms. Crystals are grown in sitting drops in MR Crystallization Plates (Hampton Research) at 18°C [Mycolicibacterium smegmatis]
Cloning: expressed in Escherichia coli BL21 Rosetta 2 (DE3) pLysS cells [Mycolicibacterium smegmatis]
Names used: beta-ketoacyl-acyl carrier protein reductase [Mycolicibacterium smegmatis]; MabA [Mycolicibacterium smegmatis]; MSMEG_3150 [Mycolicibacterium smegmatis]